Reaction: S-adenosyl-L-homocysteine + (1R,2S)-ephedrine = S-adenosyl-L-methionine + (+)-norephedrine
Mass and charge balanced.
Compounds:
- S-adenosyl-L-homocysteine (MNXM1102167; chebi:57856), C14H20N6O5S, charge 0, SMILES NC1=NC=NC2=C1N=CN2[C@@H]1O[C@H](CSCC[C@H]([NH3+])C(=O)[O-])[C@@H](O)[C@H]1O
- (1R,2S)-ephedrine (MNXM2881; chebi:57295), C10H16NO, charge 1, SMILES C[NH2+][C@@H](C)[C@H](O)C1=CC=CC=C1
- S-adenosyl-L-methionine (MNXM1363767; chebi:59789), C15H23N6O5S, charge 1, SMILES C[S+](CC[C@H]([NH3+])C(=O)[O-])C[C@H]1O[C@@H](N2C=NC3=C2N=CN=C3N)[C@H](O)[C@@H]1O
- (+)-norephedrine (MNXM738477; chebi:36), C9H13NO, charge 0, SMILES C[C@@H](N)[C@@H](O)C1=CC=CC=C1

The same reaction in each source database:
- ModelSEED: S-Adenosyl-L-methionine + Norephedrine = S-Adenosyl-homocysteine + H+ + Ephedrine

Names: S-Adenosyl-L-methionine:norephedrine N-methyltransferase; R08467
EC numbers: 2.1.1.-
Source identifiers: ModelSEED rxn12112
MetaNetX MNXR150281
